Regulator: TOP2A
Type: protein
Organism: Homo sapiens
Identifier: P11388
Protein name: DNA topoisomerase 2-alpha

Targets:
TOP2A up-regulates Chromosome_segregation (phenotype) (indirect). PMID 20562910
TOP2A down-regulates Survival (phenotype) (indirect). PMID 15942022